Functional roles, each with the reactions it catalyses.

Histidinol-phosphate aminotransferase (EC 2.6.1.9)
  rxn00493: 2-Oxoglutarate + L-Phenylalanine <=> L-Glutamate + Phenylpyruvate
  rxn00527: 2-Oxoglutarate + L-Tyrosine <=> L-Glutamate + p-hydroxyphenylpyruvate
  rxn02320: 2-Oxoglutarate + L-histidinol-phosphate <=> L-Glutamate + imidazole acetol-phosphate
ATP phosphoribosyltransferase (EC 2.4.2.17)
  rxn00789: ATP + H+ + PRPP => PPi + Phosphoribosyl-ATP
ATP phosphoribosyltransferase catalytic subunit (EC 2.4.2.17)
  rxn00789: ATP + H+ + PRPP => PPi + Phosphoribosyl-ATP
ATP phosphoribosyltransferase regulatory subunit (EC 2.4.2.17)
  rxn00789: ATP + H+ + PRPP => PPi + Phosphoribosyl-ATP
Phosphoribosyl-AMP cyclohydrolase (EC 3.5.4.19)
  rxn02834: H2O + Phosphoribosyl-ATP => PPi + 2 H+ + Phosphoribosyl-AMP
  rxn02835: H2O + Phosphoribosyl-AMP <=> phosphoribosylformiminoaicar-phosphate
Phosphoribosyl-ATP pyrophosphatase (EC 3.6.1.31)
  rxn02834: H2O + Phosphoribosyl-ATP => PPi + 2 H+ + Phosphoribosyl-AMP
  rxn02835: H2O + Phosphoribosyl-AMP <=> phosphoribosylformiminoaicar-phosphate
Phosphoribosylformimino-5-aminoimidazole carboxamide ribotide isomerase (EC 5.3.1.16)
  rxn03175: phosphoribosylformiminoaicar-phosphate <=> phosphoribulosylformimino-AICAR-phosphate
Imidazole glycerol phosphate synthase amidotransferase subunit (EC 2.4.2.-)
  rxn03135: L-Glutamine + phosphoribulosylformimino-AICAR-phosphate => L-Glutamate + D-erythro-imidazol-glycerol-phosphate + AICAR
Imidazole glycerol phosphate synthase cyclase subunit (EC 4.1.3.-)
  rxn03135: L-Glutamine + phosphoribulosylformimino-AICAR-phosphate => L-Glutamate + D-erythro-imidazol-glycerol-phosphate + AICAR
Imidazoleglycerol-phosphate dehydratase (EC 4.2.1.19)
  rxn02473: D-erythro-imidazol-glycerol-phosphate => H2O + imidazole acetol-phosphate
Adenylosuccinate synthetase (EC 6.3.4.4)
  rxn00838: GTP + L-Aspartate + IMP <=> Phosphate + GDP + 2 H+ + Adenylosuccinate
Histidinol-phosphatase (EC 3.1.3.15)
  rxn02160: H2O + H+ + L-histidinol-phosphate => Phosphate + L-Histidinol
Histidinol-phosphatase [alternative form] (EC 3.1.3.15)
  rxn02160: H2O + H+ + L-histidinol-phosphate => Phosphate + L-Histidinol
Histidinol dehydrogenase (EC 1.1.1.23)
  rxn00863: H2O + NAD + L-Histidinal => NADH + 3 H+ + L-Histidine
  rxn02159: NAD + L-Histidinol <=> NADH + 3 H+ + L-Histidinal
Histidyl-tRNA synthetase (EC 6.1.1.21)
  rxn13782: (nothing) <=> Protein biosynthesis

Name of this SEED subsystem: Histidine Biosynthesis
Class: Amino Acids and Derivatives > Histidine Metabolism